Regulated entity: IVL
Type: protein
Organism: Homo sapiens
Identifier: P07476
Protein name: Involucrin

Curated causal relations that act on it:
HOXA7 (Homeobox protein Hox-A7) represses the expression of IVL by transcriptional regulation (indirect).
  Evidence (PMID 11435435; Homo sapiens, keratinocyte): Antisense HOXA7 expression activated transglutaminase 1, involucrin, and keratin 10 message and protein levels, demonstrating that endogenous HOXA7 down-regulates multiple differentiation-specific keratinocyte genes.